Pathway figure: The proposed mechanism
Paper: Intercellular adhesion boots collective cell migration through elevated membrane tension. Brent M. Bijonowski, et al. Nat Commun. 2025;16(NA). PMC11822051, F6
Candidate Homo sapiens genes, from OCR of the figure and alias matching: PC, PLD2, MTOR

Caption: When cells are not connected, they migrate randomly. As cells become adherent, the physical adhesion increases cell membrane tension. The increase in membrane tension, in turn, promotes PLD2 activity, resulting in the degradation of PC into PA. The elevated PA activates the PI3K/mTOR pathway, promoting collective migration
